ERS1-MDM2 complex
Homo sapiens, CORUM

ESR1 positively regulates MDM4 and MDM2 expression, but MDM4 and MDM2 negatively regulate ESR1 expression.

Functions: nucleus; regulation of DNA-templated transcription; cellular response to hormone stimulus
Disease: The expression of MDM4 and MDM2 is elevated in primary human breast cancers of luminal A/B subtypes and associates with ESR1-positive disease.
Drugs: Using gene expression experiments in ZR-75-1 cells, it was shown that 4-hydroxytamoxifen and fulvestrant (ICI 182,780) inhibit the synthesis of ERS1-MDM2 complex subunit MDM2 (PMID: 26909605)
Cell line: ZR-75-1 cells; MCF-7 cells; primary breast carcinoma patient tissue sample
Purification: coimmunoprecipitation; molecular sieving; fluorescence microscopy
Reference: PMID 26909605

Subunits (2):
- ESR1 (estrogen receptor 1): Estrogen receptor
- MDM2 (MDM2 proto-oncogene): E3 ubiquitin-protein ligase Mdm2
